Gene cluster studied by experiment.
Organism: Acinetobacter baumannii Ab-46-1632
Genome: MZ064058, 3333-25157
Loci: 
Evidence: Smith degradation, NMR, mass spectrometry
PMID: 34757131

Genes in order:

wzc, 1-2184 (-): transporter, TC 8.A.3.3.2
wzb, 2203-2631 (-)
wza, 2636-3736 (-): transporter, TC 1.B.18.3.1
gna, 4092-5366 (+)
gtr78, 5396-6259 (+): CAZyme, GT2
wzx, 6259-7695 (+)
ugd4, 7692-8855 (+)
rmlB, 8874-9941 (+)
rmlD, 9944-10837 (+)
rmlA, 10834-11724 (+)
rmlC, 11714-12268 (+)
gtr221, 12288-13103 (+): CAZyme,  GT2 + GT2
wzy, 13121-14086 (+)
gtr81, 14107-14997 (+): CAZyme,  GT2 + GT2
gtr82, 14990-15793 (+): CAZyme, GT2
itrA3, 15830-16432 (+): transporter, TC 9.B.18.1.2
galU, 16467-17342 (+)
ugd, 17366-18628 (+)
gpi, 18625-20301 (+)
pgm, 20455-21825 (-)

This is capsule polysaccharide biosynthesis locus of Acinetobacter baumannii Ab-46-1632 (PUL0672).